Ortholog: retinal rod rhodopsin-sensitive cGMP 3',5'-cyclic phosphodiesterase subunit gamma
KEGG ortholog K13759
Symbol: PDE6G

[Reactions catalysed]
  3',5'-Cyclic GMP + H2O <=> GMP (R01234)

[Pathways]
  Purine metabolism (map00230)
  Metabolic pathways (map01100)
  Phototransduction (map04744)

[Diseases]
  Retinitis pigmentosa (H00527)

[Genes in model organisms]
  Homo sapiens (human): PDE6G
  Mus musculus (house mouse): Pde6g
  Rattus norvegicus (rat): Pde6g
  Danio rerio (zebrafish): pde6ga, pde6gb

[References]
  Tuteja N et al. Isolation and characterization of cDNA encoding the gamma-subunit of cGMP phosphodiesterase in human retina. Gene 88:227-32 (1990) PMID:2161380
  Omori K and Kotera J. Overview of PDEs and their regulation. Circ Res 100:309-27 (2007) doi:10.1161/01.RES.0000256354.95791.f1
  Lugnier C. Cyclic nucleotide phosphodiesterase (PDE) superfamily: a new target for the development of specific therapeutic agents. Pharmacol Ther 109:366-98 (2006) doi:10.1016/j.pharmthera.2005.07.003
